Target: SHKBP1
Organism: Homo sapiens
Identifier: Q8TBC3
Protein name: SH3KBP1-binding protein 1

Regulation collected from pathway and interaction resources:
- Binding partners, no direction known: COL7A1 [HPRD, SPIKE; PMID 16169070]; CUL3 [HINT, HuRI, IntAct, Lit-BM-17; PMID 28963344, 34591642, 21988832, 32296183, 21145461]; SH3KBP1 [HPRD, LMPID, Lit-BM-17; PMID 11152963, 12874286, 21830225]; YWHAG [HINT, HPRD; PMID 33961781, 35271311, 36931259, 15324660]

Intercellular roles and location: intracellular